SUPT16H
Organism: Homo sapiens
Identifier: Q9Y5B9
Protein name: FACT complex subunit SPT16

Regulation collected from pathway and interaction resources:
1. PARP1 (Poly [ADP-ribose] polymerase 1) inhibits (majority of sources) or activates SUPT16H [HINT, SPIKE; PMID 16682447, 35271311, 18406329]
2. NEK9 (Serine/threonine-protein kinase Nek9) acts on SUPT16H [HPRD, PhosphoPoint; PMID 14660563]
3. Signalling regulators without a cited paper, each acts on SUPT16H: AURKB [PhosphoSite, iPTMnet]
4. Phosphorylation at Thr494 by AURKB [PhosphoSite]
5. Binding partners, no direction known: H2AC16 [HINT, HPRD; PMID 18206970, 33961781]; H3-3B [HINT, HPRD; PMID 15616580, 33961781]; MCM4 [HPRD, IntAct, SPIKE; PMID 16902406]; SSRP1 [HINT, IntAct, SPIKE; PMID 10421373, 12393879, 16902406, 19214185, 31775157, 33961781, 35271311, 30021884]

Intercellular roles and location: intracellular